OptFlux repository model iSR432: tca cycle
Organism: an organism that the file does not name
5 reactions.

reaction | equation | compartment | EC | gene rule | PMID
FUM: fumarase | Fumarate + H2O <=> mal-L | cytosol | 4.2.1.2 | - | -
CS: citratesynthase | Acetyl-CoA + H2O + Oxaloacetate => Citrate + CoA + H+ | cytosol | 2.3.3.1 | - | -
ACONT: aconitase | Citrate <=> Isocitrate | cytosol | 4.2.1.3 | - | -
ICDHyr: isocitratedehydrogenase(NADP) | Isocitrate + NADP+ <=> 2-Oxoglutarate + CO2 + NADPH | cytosol | 1.1.1.42 | - | -
OORr: _2-oxoglutaratesynthase(reversible) | 2-Oxoglutarate + CoA + 2 Ferredoxin (oxidized) 2[4Fe-4S] <=> CO2 + 2 Ferredoxin (reduced) 2[4Fe-4S] + H+ + Succinyl-CoA | cytosol | 1.2.7.3 | - | -